alpha-D-xyloside xylohydrolase
EC 3.2.1.177
Class: Hydrolases > Glycosylases > Glycosidases, i.e. enzymes that hydrolyse O- and S-glycosyl compounds
Systematic name: alpha-D-xyloside xylohydrolase
Also called: alpha-xylosidase

[Reaction]
- Hydrolysis of terminal, non-reducing alpha-D-xylose residues with release of alpha-D-xylose.

[Comment]
- The enzyme catalyses hydrolysis of a terminal, unsubstituted xyloside at the extreme reducing end of a xylogluco-oligosaccharide. Representative alpha-xylosidases from glycoside hydrolase family 31 utilize a two-step (double-displacement) mechanism involving a covalent glycosyl-enzyme intermediate, and retain the anomeric configuration of the product.

[Orthologs]
- alpha-D-xyloside xylohydrolase (xylS, yicI, K01811): E. coli yicI
- alpha-D-xyloside xylohydrolase (XYL1, K15925): Arabidopsis XYL1, AT3G45940

[History]
- EC 3.2.1.177 created 2011

[References]
- Moracci M et al. Identification and molecular characterization of the first alpha -xylosidase from an archaeon. J Biol Chem 275:22082-9 (2000) PMID:10801892
- Sampedro J et al. Cloning and expression pattern of a gene encoding an alpha-xylosidase active against xyloglucan oligosaccharides from Arabidopsis. Plant Physiol 126:910-20 (2001) PMID:11402218
- Crombie HJ et al. Molecular characterisation of a xyloglucan oligosaccharide-acting alpha-D-xylosidase from nasturtium (Tropaeolum majus L.) cotyledons that resembles plant 'apoplastic' alpha-D-glucosidases. Planta 214:406-13 (2002) PMID:11859845
- Lovering AL et al. Mechanistic and structural analysis of a family 31 alpha-glycosidase and its glycosyl-enzyme intermediate. J Biol Chem 280:2105-15 (2005) PMID:15501829
- Iglesias N et al. Apoplastic glycosidases active against xyloglucan oligosaccharides of Arabidopsis thaliana. Plant Cell Physiol 47:55-63 (2006) PMID:16267099
- Okuyama M et al. Structural elements to convert Escherichia coli alpha-xylosidase (YicI) into alpha-glucosidase. FEBS Lett 580:2707-11 (2006) PMID:16631751
- Larsbrink J et al. Structural and enzymatic characterization of a glycoside hydrolase family 31 alpha-xylosidase from Cellvibrio japonicus involved in xyloglucan saccharification. Biochem J 436:567-80 (2011) PMID:21426303
